Rlim (MGI:MGI:1342291)
Organism: Mus musculus
Type: Gene Ontology causal activity model

Annotated activities:
- Rlim acts causally upstream of or within negative regulation of transcription by RNA polymerase II [genetic interaction: PMID 10431247]
- Rlim acts causally upstream of or within random inactivation of X chromosome [genetic interaction: PMID 24613346]
- Rlim has protein binding; input Lhx2 [physical interaction: PMID 10431247]
- Rlim has protein binding; input Sin3a [physical interaction: PMID 10431247]
- Rlim has protein binding; input Limk1 [physical interaction: PMID 10431247]
- Rlim has protein binding; input Isl1 [physical interaction: PMID 10431247]
- Rlim has protein binding; input Lhx3 [physical interaction: PMID 10431247]
- Rlim has protein binding; input Lmo2 [physical interaction: PMID 10431247]
- Rlim has protein binding; input Ldb2 [physical interaction: PMID 10431247]
- Rlim has ubiquitin protein ligase activity; input Limk1 [direct assay: PMID 16204183]